A KEGG ortholog group

Functional classification
KEGG Orthology (KO) > Brite Hierarchies > Protein families: metabolism > Peptidases and inhibitors
Peptidases and inhibitors > Serine peptidases > Family S1: chymotrypsin family

Name of this ortholog: testisin
KEGG ortholog K09625
Symbol: PRSS21
EC: 3.4.21.-

Genes in model organisms
Homo sapiens (human): PRSS21
Mus musculus (house mouse): Prss21
Rattus norvegicus (rat): Prss21

References
Netzel-Arnett S et al. The glycosylphosphatidylinositol-anchored serine protease PRSS21 (testisin) imparts murine epididymal sperm cell maturation and fertilizing ability. Biol Reprod 81:921-32 (2009) PMID:19571264
